Organism: Homo sapiens
Source: DisGeNet, disease

Members (11):
ADH1B, ALOX5AP, F2, F5, HBA2, NOS3, NPY, PLAT, PLAU, PRKCH, VDR

Category: Cerebral Infarction, Right Hemisphere